Caption: ER stress, protein misfolding, and oxidative stress are intimately interrelated. Protein folding within the ER lumen is ushered by a family of oxidoreductases that catalyze disulfide bond formation and isomerization. ER stress causes an increase in the formation of incorrect intermolecular and/or intramolecular disulfide bonds that require breakage and reformation for proteins to attain the appropriate folded conformation. PDI catalyzes disulfide bond formation and isomerization, whereas glutathione transported into the ER reduces improperly paired disulfide bonds. Reoxidation of PDI is mediated by ERO1; however, ROS are produced in the process. Cellular ROS can deplete glutathione and increase the misfolded protein load in the ER. In turn, ROS can also cause ER stress through modification of proteins and lipids that are necessary to maintain ER homeostasis. Consumption of excessive cellular glutathione due to ER stress could inhibit glutaredoxin reduction and cause accumulation of oxidized cytosolic proteins. ER stress also causes calcium leak from the ER for accumulation in the inner mitochondrial matrix. This calcium loading in the mitochondria can generate additional ROS through disruption of electron transport and opening of the mitochondrial permeability pore. Thus, accumulation of misfolded protein in the ER increases ROS production that can further amplify ER stress, disrupt insulin production, and cause cell death.
Paper: The Unfolded Protein Response: A Pathway That Links Insulin Demand with β-Cell Failure and Diabetes. Donalyn Scheuner, et al. Endocr Rev. 2008 May;29(3):317-333. PMC2528859, F4
Pathway figure: ER stress, protein misfolding, and oxidative stress are intimately interrelated
